LIPC, lipase, hepatic (Macaca mulatta)
======================================

Lipid-related gene in the LIPID MAPS Proteome Database (LMP014301). Gene ID 701116. UniProt F6X5I4.

Alternate names: lipase, hepatic;
Map Location: chromosome:7
Similarity: Belongs to the AB hydrolase superfamily. Lipase family.
KEGG pathways: Acylglycerol degradation; Glycerolipid metabolism; Metabolic pathways
GO function: triglyceride lipase activity (IEA)
GO process: cholesterol homeostasis (IEA); cholesterol metabolic process (IEA); cholesterol transport (IEA); fatty acid biosynthetic process (IEA); high-density lipoprotein particle remodeling (IEA); low-density lipoprotein particle remodeling (IEA); triglyceride catabolic process (IEA); triglyceride homeostasis (IEA); very-low-density lipoprotein particle remodeling (IEA)
GO component: extracellular space (IEA)
Domains: Alpha/Beta hydrolase fold; Hepatic lipase; Lipase, N-terminal; Lipase/lipooxygenase, PLAT/LH2; Lipoprotein_lipase_LIPH; PLAT/LH2 domain; Triacylglycerol lipase family